Curated chemical-gene interactions, Comparative Toxicogenomics Database (part 2 of 2)
Organism: Mus musculus

- Chloroquine inhibits the reaction [the compound promotes the reaction [[1-Methyl-3-isobutylxanthine co-treated with Dexamethasone co-treated with INS protein] affects autophagy]], in 3T3-L1 Cells (PMID 36708982)
- the compound promotes the reaction [[1-Methyl-3-isobutylxanthine co-treated with Dexamethasone co-treated with INS protein] affects autophagy], in 3T3-L1 Cells (PMID 36708982)
- [1H-3-benzazepin-7-ol, 8-bromo-2,3,4,5-tetrahydro-3-methyl-5-phenyl- co-treated with Dopamine] inhibits the reaction [the compound results in increased cell death], in Cerebral Cortex, Neurons, Cells, Cultured (PMID 30075218)
- [Haloperidol co-treated with Dopamine] inhibits the reaction [the compound results in increased cell death], in Cerebral Cortex, Neurons, Cells, Cultured (PMID 30075218)
- the compound results in increased cell death, in Cerebral Cortex, Somatosensory Cortex, Neurons (PMID 28267559)
- the compound results in increased cell death, in Embryonic Stem Cells (PMID 22131109)
- the compound results in increased cell death, in Embryo, Mammalian, Fibroblasts, Cell Line (PMID 22131109)
- the compound results in decreased cell morphogenesis, in 3T3-L1 Cells (PMID 31195622)
- theaflavin-3,3'-digallate inhibits the reaction [the compound results in decreased cell morphogenesis], in 3T3-L1 Cells (PMID 31195622)
- the compound results in decreased cell population proliferation, in Neural Stem Cells, Cell Line (PMID 22634143)
- benzyloxycarbonyl-valyl-alanyl-aspartic acid affects the reaction [[SQSTM1 protein affects the susceptibility to the compound] which affects cellular metabolic process], in Embryo, Mammalian, Fibroblasts, Cells, Cultured (PMID 34678407)
- ferrostatin-1 affects the reaction [[SQSTM1 protein affects the susceptibility to the compound] which affects cellular metabolic process], in Embryo, Mammalian, Fibroblasts, Cells, Cultured (PMID 34678407)
- the compound results in decreased cellular metabolic process, in Hepatocytes, Cells, Cultured (PMID 31166132)
- the compound results in decreased cellular metabolic process, in Embryo, Mammalian, Fibroblasts, Cells, Cultured (PMID 34678407)
- necrostatin-1 affects the reaction [[SQSTM1 protein affects the susceptibility to the compound] which affects cellular metabolic process], in Embryo, Mammalian, Fibroblasts, Cells, Cultured (PMID 34678407)
- NFE2L2 protein affects the reaction [the compound results in decreased cellular metabolic process], in Hepatocytes, Cells, Cultured (PMID 31166132)
- [NFE2L2 protein affects the susceptibility to the compound] which affects cellular metabolic process, in Hepatocytes, Cells, Cultured (PMID 31166132)
- [SQSTM1 protein affects the susceptibility to the compound] which affects cellular metabolic process, in Embryo, Mammalian, Fibroblasts, Cells, Cultured (PMID 34678407)
- APOE protein affects the reaction [[the compound affects cholesterol metabolic process] which results in increased abundance of Cholesterol], in Serum (PMID 34670124)
- APOE protein affects the reaction [[the compound affects cholesterol metabolic process] which results in increased abundance of Cholesterol, HDL], in Serum (PMID 34670124)
- the compound affects cholesterol metabolic process, in Serum (PMID 34670124)
- [the compound affects cholesterol metabolic process] which results in increased abundance of Cholesterol, in Serum (PMID 34670124)
- [the compound affects cholesterol metabolic process] which results in increased abundance of Cholesterol, HDL, in Serum (PMID 34670124)
- the compound results in decreased creatine kinase activity, in Cerebral Cortex, Mitochondria (PMID 20620206)
- Sodium Selenite inhibits the reaction [the compound results in decreased creatine kinase activity], in Cerebral Cortex, Mitochondria (PMID 20620206)
- the compound results in decreased cytochrome-c oxidase activity, in Cerebral Cortex, Mitochondria (PMID 20620206)
- Sodium Selenite affects the reaction [the compound results in decreased cytochrome-c oxidase activity], in Cerebral Cortex, Mitochondria (PMID 20620206)
- the compound results in increased detection of oxidative stress, in Intestine, Small (PMID 37137463)
- the compound results in increased detection of oxidative stress, in Colon (PMID 37137463)
- [the compound results in increased detection of oxidative stress] which results in increased abundance of Glutathione, in Intestine, Small (PMID 37137463)
- [the compound results in increased detection of oxidative stress] which results in increased abundance of Glutathione, in Colon (PMID 37137463)
- [the compound results in increased detection of oxidative stress] which results in increased abundance of Malondialdehyde, in Intestine, Small (PMID 37137463)
- [the compound results in increased detection of oxidative stress] which results in increased abundance of Malondialdehyde, in Colon (PMID 37137463)
- Chloroquine inhibits the reaction [[the compound promotes the reaction [[1-Methyl-3-isobutylxanthine co-treated with Dexamethasone co-treated with INS protein] results in increased fat cell differentiation]] which results in increased expression of ADIPOQ protein], in 3T3-L1 Cells (PMID 36708982)
- Chloroquine inhibits the reaction [[the compound promotes the reaction [[1-Methyl-3-isobutylxanthine co-treated with Dexamethasone co-treated with INS protein] results in increased fat cell differentiation]] which results in increased expression of FABP4 protein], in 3T3-L1 Cells (PMID 36708982)
- Chloroquine inhibits the reaction [[the compound promotes the reaction [[1-Methyl-3-isobutylxanthine co-treated with Dexamethasone co-treated with INS protein] results in increased fat cell differentiation]] which results in increased expression of PPARG protein], in 3T3-L1 Cells (PMID 36708982)
- the compound promotes the reaction [[1-Methyl-3-isobutylxanthine co-treated with Dexamethasone co-treated with INS protein] results in increased fat cell differentiation], in 3T3-L1 Cells (PMID 36708982)
- [the compound promotes the reaction [[1-Methyl-3-isobutylxanthine co-treated with Dexamethasone co-treated with INS protein] results in increased fat cell differentiation]] which affects the expression of SCD2 mRNA, in 3T3-L1 Cells (PMID 36708982)
- [the compound promotes the reaction [[1-Methyl-3-isobutylxanthine co-treated with Dexamethasone co-treated with INS protein] results in increased fat cell differentiation]] which results in increased expression of ADIPOQ mRNA, in 3T3-L1 Cells (PMID 36708982)
- [the compound promotes the reaction [[1-Methyl-3-isobutylxanthine co-treated with Dexamethasone co-treated with INS protein] results in increased fat cell differentiation]] which results in increased expression of ADIPOQ protein, in 3T3-L1 Cells (PMID 36708982)
- [the compound promotes the reaction [[1-Methyl-3-isobutylxanthine co-treated with Dexamethasone co-treated with INS protein] results in increased fat cell differentiation]] which results in increased expression of FABP4 mRNA, in 3T3-L1 Cells (PMID 36708982)
- [the compound promotes the reaction [[1-Methyl-3-isobutylxanthine co-treated with Dexamethasone co-treated with INS protein] results in increased fat cell differentiation]] which results in increased expression of FABP4 protein, in 3T3-L1 Cells (PMID 36708982)
- [the compound promotes the reaction [[1-Methyl-3-isobutylxanthine co-treated with Dexamethasone co-treated with INS protein] results in increased fat cell differentiation]] which results in increased expression of FASN mRNA, in 3T3-L1 Cells (PMID 36708982)
- [the compound promotes the reaction [[1-Methyl-3-isobutylxanthine co-treated with Dexamethasone co-treated with INS protein] results in increased fat cell differentiation]] which results in increased expression of MAP1LC3B mRNA, in 3T3-L1 Cells (PMID 36708982)
- [the compound promotes the reaction [[1-Methyl-3-isobutylxanthine co-treated with Dexamethasone co-treated with INS protein] results in increased fat cell differentiation]] which results in increased expression of PPARG mRNA, in 3T3-L1 Cells (PMID 36708982)
- [the compound promotes the reaction [[1-Methyl-3-isobutylxanthine co-treated with Dexamethasone co-treated with INS protein] results in increased fat cell differentiation]] which results in increased expression of PPARG protein, in 3T3-L1 Cells (PMID 36708982)
- [the compound promotes the reaction [[1-Methyl-3-isobutylxanthine co-treated with Dexamethasone co-treated with INS protein] results in increased fat cell differentiation]] which results in increased expression of SCD1 mRNA, in 3T3-L1 Cells (PMID 36708982)
- [the compound promotes the reaction [[1-Methyl-3-isobutylxanthine co-treated with Dexamethasone co-treated with INS protein] results in increased fat cell differentiation]] which results in increased expression of SQSTM1 mRNA, in 3T3-L1 Cells (PMID 36708982)
- [the compound promotes the reaction [[1-Methyl-3-isobutylxanthine co-treated with Dexamethasone co-treated with INS protein] results in increased fat cell differentiation]] which results in increased expression of SQSTM1 protein, in 3T3-L1 Cells (PMID 36708982)
- the compound results in decreased fat cell differentiation, in 3T3-L1 Cells (PMID 31195622)
- theaflavin-3,3'-digallate inhibits the reaction [the compound results in decreased fat cell differentiation], in 3T3-L1 Cells (PMID 31195622)
- the compound affects glutathione metabolic process, in Hypothalamus, Neurons, Cell Line (PMID 7940596)
- the compound results in decreased glutathione peroxidase activity, in Cerebral Cortex (PMID 20620206)
- the compound results in decreased histone H4 acetylation, in Cerebellum (PMID 26610923)
- the compound results in increased inflammatory response, in Cerebral Cortex, Somatosensory Cortex, Astrocytes (PMID 28267559)
- the compound results in increased inflammatory response, in Cerebral Cortex, Somatosensory Cortex, Microglia (PMID 28267559)
- [2,2',4,4',5-brominated diphenyl ether co-treated with the compound] results in decreased learning or memory, in Brain (PMID 17982161)
- APOE protein affects the reaction [[the compound affects lipid catabolic process] which results in increased abundance of Malondialdehyde], in Serum (PMID 34670124)
- Melatonin inhibits the reaction [the compound results in increased lipid catabolic process], in Myocardium (PMID 21138989)
- the compound affects lipid catabolic process, in Cerebral Cortex (PMID 20620206)
- the compound affects lipid catabolic process, in Serum (PMID 34670124)
- [the compound affects lipid catabolic process] which results in increased abundance of Malondialdehyde, in Serum (PMID 34670124)
- the compound results in increased lipid catabolic process, in Myocardium (PMID 21138989)
- [Sodium Selenite co-treated with the compound] results in increased lipid catabolic process, in Cerebral Cortex (PMID 20620206)
- Chloroquine inhibits the reaction [the compound promotes the reaction [[1-Methyl-3-isobutylxanthine co-treated with Dexamethasone co-treated with INS protein] results in increased lipid droplet formation]], in 3T3-L1 Cells, Intracellular Space (PMID 36708982)
- the compound promotes the reaction [[1-Methyl-3-isobutylxanthine co-treated with Dexamethasone co-treated with INS protein] results in increased lipid droplet formation], in 3T3-L1 Cells, Intracellular Space (PMID 36708982)
- the compound results in decreased lipid droplet formation, in 3T3-L1 Cells, Lipid Droplets (PMID 31195622)
- theaflavin-3,3'-digallate inhibits the reaction [the compound results in decreased lipid droplet formation], in 3T3-L1 Cells, Lipid Droplets (PMID 31195622)
- the compound results in increased lipid oxidation, in Intestine, Small (PMID 37137463)
- the compound results in increased lipid oxidation, in Colon (PMID 37137463)
- [the compound results in increased lipid oxidation] which results in increased abundance of Malondialdehyde, in Intestine, Small (PMID 37137463)
- [the compound results in increased lipid oxidation] which results in increased abundance of Malondialdehyde, in Colon (PMID 37137463)
- the compound results in increased membrane lipid catabolic process, in Brain (PMID 18023834)
- [the compound results in increased membrane lipid catabolic process] which results in increased secretion of and results in increased abundance of 4-hydroxy-2-nonenal, in 3T3-L1 Cells (PMID 31195622)
- theaflavin-3,3'-digallate inhibits the reaction [[the compound results in increased membrane lipid catabolic process] which results in increased secretion of and results in increased abundance of 4-hydroxy-2-nonenal], in 3T3-L1 Cells (PMID 31195622)
- the compound results in decreased NADH dehydrogenase (ubiquinone) activity, in Cerebral Cortex, Mitochondria (PMID 20620206)
- the compound results in increased necroptotic process, in Liver (PMID 21435368)
- the compound affects negative regulation of ATP biosynthetic process, in Brain (PMID 2886445)
- the compound affects negative regulation of mRNA metabolic process, in Brain (PMID 2886445)
- the compound affects negative regulation of mRNA polyadenylation, in Brain (PMID 2886445)
- the compound results in decreased neuron differentiation, in Embryonic Stem Cells (PMID 22131109)
- the compound results in decreased neuron differentiation, in Embryo, Mammalian, Fibroblasts, Cell Line (PMID 22131109)
- the compound results in increased neutrophil migration, in Colon (PMID 37137463)
- [the compound results in increased neutrophil migration] which results in increased expression of LTF protein, in Colon (PMID 37137463)
- the compound results in increased positive regulation of apoptotic process, in Liver (PMID 21435368)
- the compound results in decreased positive regulation of catecholamine secretion, in Dopaminergic Neurons, Hybrid Cells (PMID 26056851)
- [the compound results in decreased positive regulation of catecholamine secretion] which results in decreased secretion of 3,4-Dihydroxyphenylacetic Acid, in Dopaminergic Neurons, Hybrid Cells (PMID 26056851)
- [the compound results in decreased positive regulation of catecholamine secretion] which results in decreased secretion of Dopamine, in Dopaminergic Neurons, Hybrid Cells (PMID 26056851)
- [the compound results in decreased positive regulation of catecholamine secretion] which results in decreased secretion of Homovanillic Acid, in Dopaminergic Neurons, Hybrid Cells (PMID 26056851)
- the compound affects positive regulation of cell death, in Astrocytes, Cells, Cultured (PMID 8560486)
- the compound affects positive regulation of cell death, in Hypothalamus, Neurons, Cell Line (PMID 7940596)
- the compound results in increased positive regulation of cell death, in Dopaminergic Neurons, Hybrid Cells (PMID 26056851)
- the compound results in increased positive regulation of cell death, in Embryonic Stem Cells, Cells, Cultured (PMID 27015953)
- the compound results in increased positive regulation of cell death, in Neural Stem Cells, Cells, Cultured (PMID 27015953)
- the compound affects positive regulation of reactive oxygen species metabolic process, in Hypothalamus, Neurons, Cell Line (PMID 7940596)
- the compound affects protein lipidation, in Embryo, Mammalian, Fibroblasts, Cells, Cultured (PMID 34678407)
- the compound results in increased receptor signaling pathway via JAK-STAT, in Neurons (PMID 23845766)
- the compound results in decreased regulation of mRNA export from nucleus, in Brain (PMID 2886445)
- the compound results in increased response to oxidative stress, in Brain (PMID 18023834)
- the compound affects short-chain fatty acid metabolic process, in Feces (PMID 37137463)
- [the compound affects short-chain fatty acid metabolic process] which results in decreased abundance of Acetic Acid, in Feces (PMID 37137463)
- [the compound affects short-chain fatty acid metabolic process] which results in decreased abundance of Butyric Acid, in Feces (PMID 37137463)
- [the compound affects short-chain fatty acid metabolic process] which results in decreased abundance of propionic acid, in Feces (PMID 37137463)
- the compound results in decreased succinate dehydrogenase (ubiquinone) activity, in Cerebral Cortex, Mitochondria (PMID 20620206)
- [2,2',4,4',5-brominated diphenyl ether co-treated with the compound] results in decreased swimming behavior (PMID 17982161)
- APOE protein affects the reaction [[the compound affects triglyceride metabolic process] which results in increased abundance of Triglycerides], in Serum (PMID 34670124)
- Chloroquine inhibits the reaction [the compound promotes the reaction [[[1-Methyl-3-isobutylxanthine co-treated with Dexamethasone co-treated with INS protein] affects triglyceride metabolic process] which results in increased abundance of Triglycerides]], in 3T3-L1 Cells (PMID 36708982)
- the compound affects triglyceride metabolic process, in Serum (PMID 34670124)
- [the compound affects triglyceride metabolic process] which results in increased abundance of Triglycerides, in Serum (PMID 34670124)
- the compound promotes the reaction [[[1-Methyl-3-isobutylxanthine co-treated with Dexamethasone co-treated with INS protein] affects triglyceride metabolic process] which results in increased abundance of Triglycerides], in 3T3-L1 Cells (PMID 36708982)

Compound: Methylmercury Compounds (MeSH D008767)
